MNXR157023: 9 Phenylnonanoic acid exchange

Reaction: 9 Phenylnonanoic acid (MNXM1093969) [side 1] = 9 Phenylnonanoic acid (MNXM1093969) [side 2]
Mass and charge balanced. Transport between compartments.
Compounds:
- 9 Phenylnonanoic acid (MNXM1093969; biggM:phenona)

The same reaction in each source database:
- BiGG EX_phenona_e (9 Phenylnonanoic acid exchange): 9 Phenylnonanoic acid [model boundary] = 9 Phenylnonanoic acid [extracellular]
- BiGG PHENONAtexi (9 Phenylnonanoic acid transport via diffusion extracellular to periplasm): 9 Phenylnonanoic acid [periplasm] = 9 Phenylnonanoic acid [extracellular]
